Lipopolysaccharide induces Ca2+ flow to mitochondria
Gram-negative bacterial outer membrane proteins and lipopolysaccharides key factors linking chicken coop environment and oxidative stress. Xuan Liu, et al. Redox Biol. 2026 Feb;89(NA). PMC12808507, F5

Lipopolysaccharide induces Ca2+ flow to mitochondria. Gram-negative bacterial lipopolysaccharide (LPS) binds to TLR receptors. Under LPS stimulation, tumor necrosis factor receptor-associated factor 6 (TRAF6) is transported to mitochondria and ubiquitinated by the essential signaling intermediate (ECSIT) in the Toll pathway, thereby increasing the production of mitochondrial ROS (mtROS). In addition, TRAF6-mediated Rac ubiquitination and mitochondrial fusion protein 2 (Mfn2) expression, as well as inositol 1,4,5-triphosphate (IP3) mediated Ca2+ influx, can also generate mtROS. The phosphorylation of Mfn2 protein further narrows the distance between mitochondria and endoplasmic reticulum, promoting the influx of Ca2+ from the endoplasmic reticulum into mitochondria. The Ca2+ influx mediated by IP3 receptor (IP3R) interacts with mitochondrial calcium transporter (MCU) on the inner membrane of mitochondria through VDAC protein, promoting an increase in mitochondrial Ca2+ levels

Text mining of the figure suggests these Homo sapiens genes: MYD88, IRAK4, IRAK1, TRAF6, ECSIT, MFN2
